Organism: Mus musculus
Assembly: Heterotetramer

Components:
iron(3+) (CHEBI:29034), 1 copy
zinc(2+) (CHEBI:29105), 1 copy
calcium(2+) (CHEBI:29108), 8 copies
Akap5 (A-kinase anchor protein 5, UniProt D3YVF0), 1 copy
Ppp3cb (Serine/threonine-protein phosphatase 2B catalytic subunit beta isoform, UniProt P48453), 1 copy
UniProt P62204, 1 copy
Ppp3r2 (Calcineurin subunit B type 2, UniProt Q63811), 1 copy

EC: 3.1.3.16
Rhea reactions: RHEA:20629, RHEA:47004
Evidence: biological system reconstruction evidence based on inference from background scientific knowledge used in manual assertion (ECO:0005547)
References: PMID 11015619

Complex: Calcineurin-Calmodulin-AKAP5 complex, beta-R2 variant
Complex Portal accession: CPX-1117
Also called: Akap5:Calm1:Ppp3cb:Ppp3r2; Akap5:Calm2:Ppp3cb:Ppp3r2; Akap5:Calm3:Ppp3cb:Ppp3r2; Calcineurin - AKAP79 complex; CN - AKAP5 complex, beta variant; PP2B - AKAP5 complex, beta variant

Calcium-dependent, calmodulin-stimulated protein phosphatase calcineurin in complex with plasma-membrane anchor protein Akap5. Calcineurin is important for cardiac development and pathophysiology, for nervous-system development and for some of the plastic changes in neurons that are believed to underlie learning and memory. Akap5 recruits calcineurin to the vicinity of L-type Ca2+ channels for their activation by elevated Ca2+ entering the cell. Akap5 balances the opposing effects of calcineurin and protein kinase A (PKA) (P05132) on neuronal voltage-gated L-type Ca2+ channels and coordinates the activities of calcineurin, PKA and PKC on a number of other channels and receptors. Despite its atypical PxIxIT calcineurin-recognition motif that confers stronger binding affinity by calcineurin than other substrates it allows for effective disengagement of calcineurin to couple channel activation with downstream signaling events. The calcineurin-Akap5 complex has been shown to promote NFAT signaling.

Properties: Calcineurin is a heterodimer consisting of calcineurin A (Ppp3cb) and calcineurin B (Ppp3r2) subunits. Binding of Akap5 occurs along beta-strand 14 of calcineurin A subunit.

Gene Ontology: calmodulin-dependent protein phosphatase activity (GO:0033192); cytosol (GO:0005829); ion channel binding (GO:0044325); positive regulation of calcineurin-NFAT signaling cascade (GO:0070886); protein serine/threonine phosphatase complex (GO:0008287); positive regulation of calcium ion import across plasma membrane (GO:1905665); protein serine/threonine phosphatase complex (GO:0008287)